Caption: Synthesis of MET-H-AuNPs and targeted antitumor pathway. H-AuNPs are synthesized with the mixture of HAuCl4, HA, and eggplant extract irradiated under natural sunlight. After being modified by EDC/NHS reaction, H-AuNPs connect MET with the amide bond formed by stirring overnight between carboxyl groups of HA and amine group of MET to generate MET-H-AuNPs. MET-H-AuNPs are taken up into HepG2 cells through HA receptor–mediated endocytosis and release MET in a pH-dependent way which could induce cell cycle arrest significantly at the G2/M phase and apoptosis.
Paper: A Review on Drug Delivery System for Tumor Therapy. Guoxiang Liu, et al. Front Pharmacol. 2021;12:735446. PMC8524443, F4
Pathway figure: Review on Drug Delivery System for Tumor Therapy
